Organism: Homo sapiens
Source: HGNC, mainclass

Members (14):
1. ATP10A, ATP10B, ATP10D, ATP11A, ATP11B, ATP11C, ATP8A1, ATP8A2, ATP8B1, ATP8B2, ATP8B3, ATP8B4, ATP9A, ATP9B

Category: ATPase phospholipid transporting